MNXR163273: Teichoic acid ribitol-phosphate primase/polymerase

Reaction: (Rbo-P)40-[2-(alphaGlcNac)-Rbo-P]-Gro-P-Gro-P-ManNAc-GlcNAc-PP-undecaprenol (MNXM1092475) + 40 CMP (MNXM1103302) = 40 CDP-L-ribitol (MNXM1092685) + Gro-P-Gro-P-ManNAc-GlcNAc-PP-undecaprenol (MNXM1093414)
Not balanced or not checked.
Compounds:
- (Rbo-P)40-[2-(alphaGlcNac)-Rbo-P]-Gro-P-Gro-P-ManNAc-GlcNAc-PP-undecaprenol (MNXM1092475; biggM:WTA40r)
- CMP (MNXM1103302; chebi:60377), C9H12N3O8P, charge -2, SMILES NC1=NC(=O)N([C@@H]2O[C@H](COP(=O)([O-])[O-])[C@@H](O)[C@H]2O)C=C1
- CDP-L-ribitol (MNXM1092685; chebi:57608), C14H23N3O15P2, charge -2, SMILES NC1=NC(=O)N([C@@H]2O[C@H](COP(=O)([O-])OP(=O)([O-])OC[C@@H](O)[C@@H](O)[C@@H](O)CO)[C@@H](O)[C@H]2O)C=C1
- Gro-P-Gro-P-ManNAc-GlcNAc-PP-undecaprenol (MNXM1093414; biggM:nacetlbdglg2)

The same reaction in each source database:
- BiGG WTARPP (Teichoic acid ribitol-phosphate primase/polymerase): 40 CMP C9H12N3O8P + 40 H+ + (Rbo-P)40-[2-(alphaGlcNac)-Rbo-P]-Gro-P-Gro-P-ManNAc-GlcNAc-PP-undecaprenol = 40 CDP-ribitol + Gro-P-Gro-P-ManNAc-GlcNAc-PP-undecaprenol
